THUMPD1: innate immunity interactions
Curated in InnateDB. Organism: Homo sapiens.

ZC3H8 interacts with THUMPD1 (physical association). anti tag coimmunoprecipitation, epithelial cell, embryonic kidney cell line, PMID 26186194